A compound

## Properties
  Formula: C25H36O5
  Exact mass: 416.2563
  Mol weight: 416.5503

Name of this compound: 2alpha,17beta-Dihydroxyandrost-4-en-3-one dipropionate
KEGG compound C15290
Also called: 2alpha-Hydroxytestosterone dipropionate

## Cross-references
  PubChem: 17396287
  ChEBI: 79792
  NIKKAJI: J2.793.695D
